RVS167 (SGD:S000002796)
Organism: Saccharomyces cerevisiae S288C
Type: Gene Ontology causal activity model

Annotated activities:
- RVS167 has calmodulin binding [mutant phenotype: PMID 27093085]
- RVS167 has cytoskeletal protein binding; input ABP1 [physical interaction: PMID 10388809]
- RVS167 acts in endocytosis [mutant phenotype: PMID 8590801]
- RVS167 acts in protein localization to cell division site (input IQG1) [genetic interaction: PMID 23469085]
- RVS167 acts in mitotic actomyosin contractile ring assembly [mutant phenotype: PMID 23469085]
- RVS167 acts in actin cortical patch localization [mutant phenotype: PMID 8590801]
- RVS167 acts in lipid tube assembly [direct assay: PMID 20610658]
- RVS167 acts in vesicle-mediated transport [physical interaction: PMID 15802519]
- RVS167 acts in plasma membrane tubulation [direct assay: PMID 27093085]
Other statements:
- RVS167 (contributes to lipid binding) [direct assay: PMID 20610658]
- RVS167 (located in actin cortical patch) [direct assay: PMID 16824951]
- RVS167 (located in cellular bud tip) [direct assay: PMID 32015451]
- RVS167 (located in cytoplasm) [high throughput direct assay: PMID 24390141]
- RVS167 (located in cytosol) [high throughput direct assay: PMID 26928762]
- RVS167 (located in mating projection tip) [high throughput direct assay: PMID 19053807]
- RVS167 (part of Rvs161p-Rvs167p complex) [physical interaction: PMID 20610658]